LRP5 (low density lipoprotein receptor-related protein 5)
Signalling relations curated in SPIKE. Organism: Homo sapiens.

- Member of: LRP5/6 (family)
- Upstream: DKKs inhibits (-) LRP5 by physical interaction [Kawano 2003, PMID 12775774]
- Upstream: DKK1 inhibits (-) LRP5 by physical interaction [Zorn 2001, PMID 11516963]
- Downstream: LRP5 inhibits (-) GSK3B by physical interaction [Del Valle-Perez 2011, PMID 21606194]
- Interacts with: FZD8 [PMID 11448771]; SMAD9 (Y2H) [PMID 15231748]; WNT1 [PMID 11336703]; AXIN1 [PMID 11336703]